Organism: Homo sapiens
Source: miRTarBase
Content: experimentally tested microRNA to target interactions; genes are those of the organism named

Weak evidence from CLASH, PMID 23622248 (2):
- PABPC1 (poly(A) binding protein cytoplasmic 1)
- ACTB (actin beta)

Weak evidence from HITS-CLIP, PMID 19536157 (2):
NT5C1A, BSND

Weak evidence from HITS-CLIP, PMID 23824327 (11):
- AGO3 (argonaute RISC catalytic component 3)
- DSN1 (DSN1 component of MIS12 kinetochore complex)
- FAM241A (family with sequence similarity 241 member A)
- MOB1A (MOB kinase activator 1A)
- NDUFA7 (NADH:ubiquinone oxidoreductase subunit A7)
- NOL9 (nucleolar protein 9)
- NUDCD2 (NudC domain containing 2)
- PGRMC1 (progesterone receptor membrane component 1)
- POLR1G (RNA polymerase I subunit G)
- POPDC1 (popeye domain cAMP effector 1)
- ZBTB8B (zinc finger and BTB domain containing 8B)

Weak evidence from PAR-CLIP, PMID 21572407 (2):
MAP3K21, OCLN

Weak evidence from PAR-CLIP, PMID 22012620 (1):
- TWNK (twinkle mtDNA helicase)

Weak evidence from PAR-CLIP, PMID 22100165 (3):
EPOP TEX261 TRAPPC6B

Weak evidence from PAR-CLIP, PMID 22291592 (3):
- GJB2 (gap junction protein beta 2)
- SH3BGRL (SH3 domain binding glutamate rich protein like)
- ZNF607 (zinc finger protein 607)

Weak evidence from PAR-CLIP, PMID 23592263 (3):
CASP16P SLC7A5 ZBTB45

Weak evidence from PAR-CLIP, PMID 26701625 (2):
ARL4C, DDI2

Weak evidence from PAR-CLIP, PMID 27292025 (1):
- MFAP5 (microfibril associated protein 5)

microRNA: hsa-miR-1295a
